# TNNT1
Organism: Homo sapiens
Identifier: P13805
Protein name: Troponin T, slow skeletal muscle

Regulation collected from pathway and interaction resources:
1. PRKG1 (cGMP-dependent protein kinase 1) acts on TNNT1 [HINT, HPRD, Lit-BM-17, PhosphoPoint; PMID 10601315, 33961781]
2. BMPR1B (Bone morphogenetic protein receptor type-1B) acts on TNNT1 [HPRD, PhosphoPoint; PMID 15761153]
3. TGFBR1 (TGF-beta receptor type-1) acts on TNNT1 [HPRD, PhosphoPoint; PMID 15761153]
4. MEF2A (Myocyte-specific enhancer factor 2A) induces transcription of TNNT1 [ExTRI, NTNU.Curated; PMID 9089392]
5. SP1 (Transcription factor Sp1) induces transcription of TNNT1 [ExTRI, NTNU.Curated; PMID 22564704]
6. Binding partners, no direction known: CCDC85B [HPRD, SPIKE; PMID 16189514]; FXR2 [HPRD, SPIKE; PMID 16189514, 16713569]; NFE2L2 [HuRI, IntAct; PMID 25416956, 31515488]; NINL [HPRD, SPIKE; PMID 16189514]; PLEKHF1 [HPRD, SPIKE; PMID 16189514]; PNMA1 [HPRD, SPIKE; PMID 16169070, 16713569]; PPFIA1 [HPRD, SPIKE; PMID 16189514, 16713569]; PSMC5 [HPRD, SPIKE; PMID 16189514, 16713569]; TNNI1 [HPRD, HuRI; PMID 8987992]; TNNI2 [HPRD, HuRI; PMID 9448267, 9724539]; TPM1 [BioGRID, HINT, HPRD, IntAct; PMID 6822572, 25910212, 3611073, 8987992, 21516116, 25416956]; TRIM63 [HINT, Lit-BM-17, SPIKE; PMID 15967462, 18157088]; ZMYND19 [HPRD, SPIKE; PMID 16189514]

Intercellular roles and location: intracellular